# TRIM59
Type: protein
Organism: Homo sapiens
Identifier: Q8IWR1
Protein name: Tripartite motif-containing protein 59

Targets:
- TRIM59 down-regulates the activity of IRF3 (indirect). PMID 22588174
- TRIM59 down-regulates the activity of IRF7 (indirect). PMID 22588174
- TRIM59 down-regulates the activity of ECSIT by binding. PMID 22588174
- TRIM59 destabilizes MACROH2A1 by polyubiquitination. PMID 31488827
- TRIM59 down-regulates MACROH2A1 by ubiquitination. PMID 31488827